FAR2 (Fatty acyl-CoA reductase 2, chloroplastic, Q08891), Arabidopsis thaliana
============================================================

Lipid metabolism enzyme curated in SwissLipids (SLP:000001749). Curated reactions: 2.

1. 2 NADPH + 2 H+ + hexadecanoyl-CoA => 2 NADP+ + hexadecan-1-ol + CoA (RHEA:36316)
2. 2 NADPH + 2 H+ + 1 hexadecanoyl-[ACP] => 2 NADP+ + 1 holo-[ACP] + 1 hexadecan-1-ol (RHEA:54329)